Enzyme: Transferred to 1.14.14.93
EC 1.14.13.28
Class: Oxidoreductases > Acting on paired donors, with incorporation or reduction of molecular oxygen > With NADH or NADPH as one donor, and incorporation of one atom of oxygen into the other donor

[Comment]
* Transferred entry: 3,9-dihydroxypterocarpan 6a-monooxygenase. Now EC 1.14.14.93, 3,9-dihydroxypterocarpan 6a-monooxygenase

[History]
* EC 1.14.13.28 created 1989, deleted 2018
